Organism: Homo sapiens

Steps (the source gives no order):

Reaction 1
Inputs: Plasminogen
Outputs: plasmin (PLG)
Location: extracellular region
Enzyme or catalyst: cellular plasminogen activator (PLAU) {active}
Inhibited by: PAI1 (SERPINE1)

Reaction 2
Inputs: F IX (F9)
Outputs: F IXa
Location: extracellular region
Enzyme or catalyst: calcium | F XIa
Inhibited by: Amyloid-beta precursor (APP)

Reaction 3
Inputs: Plasminogen
Outputs: plasmin (PLG)
Location: extracellular region
Enzyme or catalyst: t-pa (PLAT) {active}
Inhibited by: PAI1 (SERPINE1)

Participating genes (13): APP, COL4A1, COL4A2, COL4A3, COL4A4, COL4A5, COL4A6, F2, F9, PLAT, PLAU, PLG, SERPINE1

Name of the pathway: platelet amyloid precursor protein pathway
BioCarta (as imported by the Pathway Interaction Database) plateletapppathway

Outcomes:
- platelet activation: activated by: collagen IV
- platelet activation: activated by: Epinephrine
- platelet activation: activated by: adp
- platelet activation: activated by: thrombofort (F2)